Organism: Homo sapiens
Source: HGNC, mainclass

Members (4):
- BARD1, BRCA1, BRIP1, TOPBP1

Category: BRCA1 B complex